MNXR147843: 3'-Phosphoadenylylsulfate:amine N-sulfotransferase

Reaction: adenosine 3',5'-bisphosphate + Sulfamate = 3'-phosphoadenylyl sulfate + Amine
Not balanced or not checked.
Compounds:
- adenosine 3',5'-bisphosphate (MNXM1103458; chebi:58343), C10H11N5O10P2, charge -4, SMILES NC1=NC=NC2=C1N=CN2[C@@H]1O[C@H](COP(=O)([O-])[O-])[C@@H](OP(=O)([O-])[O-])[C@H]1O
- Sulfamate (MNXM732612; seedM:cpd11902), HNO3S*, charge -1, SMILES [*]N([H])S(=O)(=O)[O-]
- 3'-phosphoadenylyl sulfate (MNXM1104555; chebi:58339), C10H11N5O13P2S, charge -4, SMILES NC1=NC=NC2=C1N=CN2[C@@H]1O[C@H](COP(=O)([O-])OS(=O)(=O)[O-])[C@@H](OP(=O)([O-])[O-])[C@H]1O
- Amine (MNXM735860; seedM:cpd11731)
EC numbers: 2.8.2.3 (amine sulfotransferase)

The same reaction in each source database:
- ModelSEED rxn06249 (3'-Phosphoadenylylsulfate:amine N-sulfotransferase; R02809): 3-phosphoadenylylsulfate + Amine = Adenosine 3-5-bisphosphate + H+ + Sulfamate
